Organism: Streptococcus agalactiae 2603V/R
Source: RegPrecise 3
Regulator type: Transcription factor
Regulation mode: repressor
Size: 3 genes in 3 operons
Method: comparative genomics reconstruction; positions are relative to the first gene's start codon

Regulated operons:
- nagB. Sites: AAATTGGTATATACCATATA at -62 (score 6.5); ATAAAGGTCTATACCAAATA at -34 (score 5.7). Genes: nagB (SAG0799): Glucosamine-6-phosphate deaminase (EC 3.5.99.6).
- glmS. Sites: CAAAAAGACTATACCAATTT at -153 (score 5.4); ATATTAATATATACCAATTC at -75 (score 5.2). Genes: glmS (SAG0944): Glucosamine--fructose-6-phosphate aminotransferase [isomerizing] (EC 2.6.1.16).
- nagA. Site: AAATAGGTATATACCATTTA at -67 (score 6.4). Genes: nagA (SAG0266): N-acetylglucosamine-6-phosphate deacetylase (EC 3.5.1.25).

Regulon: NagR regulon
Biological process: N-acetylglucosamine utilization
Effector: N-acetylglucosamine-6-phosphate
Regulator family: GntR/Others
Regulator locus tag: SAG0968
Regulog: NagR - Streptococcaceae
